Tumor suppressor p53 links ceramide metabolism to DNA damage response through alkaline ceramidase 2
Tumor suppressor p53 links ceramide metabolism to DNA damage response through alkaline ceramidase 2. Ruijuan Xu, et al. Cell Death Differ. 2018 May;25(5):841-856. PMC5943524, Fig. 8

High-grade DNA damage (red) causes a hyperactivation of the p53/ACER2 pathway, resulting in the dominance of the pro-death signal of SPH over the pro-proliferative and pro-survival of S1P and thereby PCD. Low-grade DNA damage (blue) triggers a moderate activation of the p53/ACER2 pathway, resulting in a balance of the pro-death signal of SPH and pro-senescence signal of ceramides with the pro-proliferative and pro-survival signals of S1P and thereby cell cycle arrest and senescence

Possible Homo sapiens genes, matched automatically to the figure's text: SPHK2, SPHK1, ACER2
